mmu-miR-374b-5p
Mus musculus, miRTarBase

Content: experimentally tested microRNA to target interactions; genes are those of the organism named

Repressed targets with strong evidence (3):
- Socs1 (suppressor of cytokine signaling 1): Luciferase reporter assay, Western blotting, Immunohistochemistry (IHC), Immunofluorescence, qRT-PCR; PMID 33324643
- Myf6 (myogenic factor 6): Immunofluorescence, Luciferase reporter assay, qRT-PCR, Western blot (site AUUAUGAUACUUAUUAUUAUAU, AUUAUGAUACUUAUAUAAUAUA); PMID 26498529
- Mex3c (mex3 RNA binding family member C): HITS-CLIP, luciferasereporterassay; HITS-CLIP, luciferasereporterassay (site AGAAUUAUAAGAGUU, GAGAAUUAUAAGAGUU); PMID 31759059, 23142080

Weak evidence from HITS-CLIP, PMID 21258322 (6):
- Zfp248 (zinc finger protein 248)
- Zfp1 (zinc finger protein 1)
- Gmeb1 (glucocorticoid modulatory element binding protein 1)
- Bcl11b (B cell leukemia/lymphoma 11B)
- Sumf2 (sulfatase modifying factor 2)
- Zfp113 (zinc finger protein 113)

Weak evidence from HITS-CLIP, PMID 23142080 (5):
- Ceacam1 (CEA cell adhesion molecule 1)
- Csmd1 (CUB and Sushi multiple domains 1)
- Ints6 (integrator complex subunit 6)
- Man1a2 (mannosidase, alpha, class 1A, member 2)
- Rpp14 (ribonuclease P 14 subunit)

Weak evidence from HITS-CLIP, PMID 25083871 (58):
Ca5b, Nck2, Ppp6r1, Tead3, Ptprr, Pdcd10, Tmem161b, Sfxn4, Impg2, Rassf5, Plaur, Nkx2-2, Teddm1b, Plxnc1, Nadsyn1, Gpc6, B3gat1, Hoxa11, Cradd, Zfp84, Ap3m1, Slc35d2, Eea1, Syp, Atp2b2,
Sec23ip, T2, Frmpd4, Tbx4, Ttll7, Trim2, Lrrtm2, Actr10, Pkib, Zfp11, Mex3a, Map2, Zer1, Lmtk2, St8sia3, Osbp, Jmjd4, Lrrc71, Dimt1, A130010J15Rik, Tet2, Pou4f2, Fzd5, Xpo7, Wnt11,
Csgalnact2, Lcn5, Prrx1, Npr3, Wnt3, Hexim1, Tcf21, Pten
